Casp7 (MGI:MGI:109383)
GO-CAM causal activity model. Organism: Mus musculus.

Annotated activities:
- Casp7 has aspartic-type endopeptidase activity; input Bcl2l1; occurs in neuron [direct assay: PMID 15231831]
- Casp7 has cysteine-type endopeptidase activity [direct assay: PMID 16183742]
- Casp7 acts causally upstream of or within neuron apoptotic process (occurs in neuron) [direct assay: PMID 15231831]
- Casp7 acts causally upstream of or within apoptotic process (occurs in fibroblast) [genetic interaction: PMID 16469926]
- Casp7 acts causally upstream of or within execution phase of apoptosis (occurs in fibroblast) [genetic interaction: PMID 16469926]
- Casp7 acts in apoptotic signaling pathway [direct assay: PMID 16183742]
- Casp7 acts causally upstream of or within protein processing (occurs in neuron) [direct assay: PMID 15231831]
- Casp7 acts causally upstream of or within heart development (results in development of heart ventricle) [genetic interaction: PMID 16469926]
- Casp7 acts causally upstream of or within heart development (results in development of heart atrium) [genetic interaction: PMID 16469926]
- Casp7 acts causally upstream of or within proteolysis [automatically integrated combinatorial: PMID 12819136]
- Casp7 acts causally upstream of or within response to UV [genetic interaction: PMID 16469926]
- Casp7 has peptidase activity [automatically integrated combinatorial: PMID 12819136]